EC 2.7.8.12: teichoic acid poly(glycerol phosphate) polymerase (BRENDA)
MetaCyc pathways: poly(glycerol phosphate) wall teichoic acid biosynthesis

Protein:
- Bacillus subtilis, Bacillus subtilis 168, Lactiplantibacillus plantarum [Schertzer 2003, Schertzer 2005, Tomita 2013]
- ATCC 9945; Bacillus licheniformis [Burger 1964]
- NCTC 3610; ATCC 6051; Bacillus subtilis [Burger 1964]
- wild-type; Bacillus subtilis, Bacillus subtilis 168 [Pooley 1992]
- tagF (Q5HLM5); Staphylococcus epidermidis [Lovering 2010]
- tagF (Q9RPD1) (ATCC 14990); Staphylococcus epidermidis [Fitzgerald 2000]

Natural substrates and products:
- the enzyme plays a role in thermosensitivity; Bacillus subtilis, Bacillus subtilis 168 [Schertzer 2003]
- CDP-glycerol + (glycerophosphate)n -> CMP + (glycerophosphate)n+1 (involved in teichoic acid synthesis); Bacillus subtilis, Bacillus licheniformis, Bacillus subtilis 168, Staphylococcus epidermidis [Burger 1964, Pooley 1992, Fitzgerald 2000]
- CDP-glycerol + (glycerophosphate)n -> CMP + (glycerophosphate)n+1 (the enzyme is responsible for the synthesis of wall teichoic acid); Bacillus subtilis, Bacillus subtilis 168 [Schertzer 2005]

Substrates and products:
- CDP-glycerol + (glycerophosphate)n -> CMP + (glycerophosphate)n+1; Staphylococcus epidermidis [Fitzgerald 2000, Lovering 2010]
- CDP-glycerol + (glycerophosphate)n -> CMP + (glycerophosphate)n+1 (product: crude extract of membrane preparation); Bacillus subtilis, Bacillus subtilis 168 [Pooley 1992]
- CDP-glycerol + (glycerophosphate)n -> CMP + (glycerophosphate)n+1 (product: crude extract of protoplast membrane preparation, CMP postulated); Bacillus subtilis, Bacillus licheniformis [Burger 1964]
- CDP-glycerol + membrane acceptor -> CMP + ?; Bacillus subtilis, Bacillus subtilis 168 [Schertzer 2003]

Metals and ions:
- Ca2+ (0.01 M: optimal, requirement for a divalent cation); Bacillus licheniformis [Burger 1964]
- Mg2+ (0.04 M: optimal, requirement for a divalent cation); Bacillus licheniformis [Burger 1964]
- Mn2+ (slight stimulation, in presence of Mg2+ inhibition); Bacillus licheniformis [Burger 1964]

Inhibitors (-):
- bacitracin (94% of maximal activity); Bacillus licheniformis [Burger 1964]
- Cetylpyridinium chloride (47% of maximal activity); Bacillus licheniformis [Burger 1964]
- Crystal violet (22% of maximal activity); Bacillus licheniformis, Bacillus subtilis [Burger 1964]
- CTP (excess concentration causes slight inhibition); Bacillus licheniformis [Burger 1964]
- Mn2+ (slight stimulation, in presence of Mg2+ inhibition); Bacillus licheniformis [Burger 1964]
- novobiocin (complete inhibition); Bacillus licheniformis [Burger 1964]
- penicillin (27% of maximal activity); Bacillus licheniformis [Burger 1964]
- Ristocetin (90% of maximal activity); Bacillus licheniformis [Burger 1964]
- spermidine (78% of maximal activity); Bacillus licheniformis [Burger 1964]
- streptomycin (89% of maximal activity); Bacillus licheniformis [Burger 1964]
- Vancomycin (31% of maximal activity); Bacillus licheniformis [Burger 1964]

KM:
- 0.00083 mM for CDP-glycerol; Bacillus licheniformis [Burger 1964]
- 0.23 mM for CDP-glycerol (mutant enzyme E604A); Bacillus subtilis [Schertzer 2005]
- 0.23 mM for CDP-glycerol (wild-type enzyme); Bacillus subtilis [Schertzer 2005]
- 0.34 mM for CDP-glycerol; Bacillus subtilis [Schertzer 2003]
- 0.39 mM for CDP-glycerol (mutant enzyme D630A); Bacillus subtilis [Schertzer 2005]
- 0.7 mM for CDP-glycerol (mutant enzyme E639A); Bacillus subtilis [Schertzer 2005]
- 0.75 mM for CDP-glycerol (mutant enzyme D645A); Bacillus subtilis [Schertzer 2005]

kcat:
- 0.12 s-1 for CDP-glycerol (mutant enzyme D630A); Bacillus subtilis [Schertzer 2005]
- 0.167 s-1 for CDP-glycerol (mutant enzyme E604A); Bacillus subtilis [Schertzer 2005]
- 0.167 s-1 for CDP-glycerol (mutant enzyme E639A); Bacillus subtilis [Schertzer 2005]
- 0.217 s-1 for CDP-glycerol (mutant enzyme D645A); Bacillus subtilis [Schertzer 2005]
- 0.233 s-1 for CDP-glycerol (wild-type enzyme); Bacillus subtilis [Schertzer 2005]

Specific activity:
- 0.074 µmol/min/mg; Bacillus subtilis [Schertzer 2003]

Function:
- malfunction (a tagF1-tagF2 deletion mutant of Lactobacillus plantarum, strain WCFS1, lacks poly(glycerol phosphate) polymerase activity required for glycerol-type wall teichoic acid biosynthesis. The mutant activates an alternative genetic locus, tarIJKL, encoding the enzymes for nucleotide activation and incorporation of ribitol in the wall teichoic acid backbone polymer, structure analysis of the alternative ribitol-type wall teichoic acid backbone by HPAEC, UPLC-mass spectrometry, NMR spectroscopy, and MALDI-TOF mass spectrometry, overview, revealing a 1,5-linked poly(ribitol phosphate) which is substituted at the C-2 hydroxyl group of the ribitol residue with alpha-D-glucosyl at a frequency of 28%); Lactiplantibacillus plantarum [Tomita 2013]

Localisation:
- cell wall; Lactiplantibacillus plantarum [Tomita 2013]
- membrane; Bacillus subtilis [Burger 1964]
- membrane (cell or protoplast); Bacillus subtilis [Pooley 1992]
- membrane (protoplast membrane); Bacillus licheniformis [Burger 1964]
- plasma membrane; Staphylococcus epidermidis [Lovering 2010]

Variants:
- D630A (the ratio of turnover number to KM-value is 3.3fold lower than the wild-type ratio); Bacillus subtilis [Schertzer 2005]
- D645A (the ratio of turnover number to KM-value is 3.5fold lower than the wild-type ratio); Bacillus subtilis [Schertzer 2005]
- DELTA 312-721 (truncated construct contains membrane binding region, truncated construct shows same activity as full-length wild-type); Staphylococcus epidermidis [Lovering 2010]
- E604A (the ratio of turnover number to KM-value is 1.3fold lower than the wild-type ratio); Bacillus subtilis [Schertzer 2005]
- E639A (the ratio of turnover number to KM-value is 3.9fold lower than the wild-type ratio); Bacillus subtilis [Schertzer 2005]
- H444N (mutant crystallizes identical to wild-type, mutant shows no detectable activity compared to wild-type); Staphylococcus epidermidis [Lovering 2010]
- H474A (the ratio of turnover number to KM-value is 4900fold lower than the wild-type ratio); Bacillus subtilis [Schertzer 2005]
- H584A (mutant crystallizes identical to wild-type, mutant shows no detectable activity compared to wild-type); Staphylococcus epidermidis [Lovering 2010]
- H612A (the ratio of turnover number to KM-value is more than 4900fold lower than the wild-type ratio); Bacillus subtilis [Schertzer 2005]

Subunits:
- x * 90400, SDS-PAGE; Bacillus subtilis [Schertzer 2003]
- dimer; Staphylococcus epidermidis [Lovering 2010]

Molecular weight:
- 85000 Da (SDS-PAGE); Staphylococcus epidermidis [Fitzgerald 2000]
- 90400 Da (x * 90400, SDS-PAGE); Bacillus subtilis [Schertzer 2003]

pH optimum:
- 7 (and pH 9.0, 2 maxima); Bacillus licheniformis [Burger 1964]
- 9 (and pH 7.0, 2 maxima); Bacillus licheniformis [Burger 1964]

pH range:
- 6.5-9.5 (50% of maximal activity at pH 6.5, 25% of maximal activity at pH 8.0, 70% of maximal activity at pH 9.5); Bacillus licheniformis [Burger 1964]

Temperature optimum:
- 30 °C (assay at); Bacillus subtilis [Pooley 1992]
- 37 °C (assay at); Bacillus subtilis, Bacillus licheniformis [Burger 1964]

Storage:
- -70°C, little loss of activity after 6 months; Bacillus subtilis [Pooley 1992]
- -80°C, 20% glycerol, stable for several months; Bacillus subtilis [Schertzer 2003]
- -80°C, the carboxy-terminal His6-tagged TagF protein is stable for several months; Bacillus subtilis [Schertzer 2005]
- frozen, no essential loss of activity within several weeks; Bacillus subtilis, Bacillus licheniformis [Burger 1964]

Crystal structure:
- structure of Staphylococcus epidermidis TagF is determined to 2.7 A resolution from a construct that includes both the membrane-targeting region and the glycerol-phosphate polymerase domains. TagF possesses a helical region for interaction with the lipid bilayer, placing the active site at a suitable distance for access to the membrane-bound substrate; Staphylococcus epidermidis [Lovering 2010]

Cloning:
- fusion protein with glutathione S-transferase; Staphylococcus epidermidis [Fitzgerald 2000]
- N-terminally truncated construct comprising the catalytic glycerol-phosphate transferase region of the enzyme (residues 312-721) is expressed; Staphylococcus epidermidis [Lovering 2010]

Purification:
- ATCC 6051, partial; Bacillus subtilis [Burger 1964]
- ATCC 9945, partial; Bacillus licheniformis [Burger 1964]
- fusion protein with glutathione S-transferase; Staphylococcus epidermidis [Fitzgerald 2000]
- NCTC 3610, partial; Bacillus subtilis [Burger 1964]
- recombinant enzyme; Bacillus subtilis [Schertzer 2003]
- strain 168, partial; Bacillus subtilis [Pooley 1992]

Names used:
- poly(glycerol phosphate) polymerase; Lactiplantibacillus plantarum [Tomita 2013]
- poly(glycerol phosphate)polymerase; Bacillus subtilis [Schertzer 2005]
- TagF; Staphylococcus epidermidis [Lovering 2010]
- TagF protein; Bacillus subtilis [Schertzer 2003, Schertzer 2005]
- teichoic acid polymerase; Staphylococcus epidermidis [Lovering 2010]

References:
[Burger 1964] Burger, M.M.; Glaser, L. The synthesis of teichoic acids. I. POLYGLYCEROPHOSPHATE (1964), J. Biol. Chem., 239, 3168-3177.
[Pooley 1992] Pooley, H.M.; Abellan, F.X.; Karamata, D. CDP-glycerol:poly(glycerophosphate) glycerophosphotransferase, which is involved in the synthesis of the major wall teichoic acid in Bacillus subtilis 168, is encoded by tagF (rodC) (1992), J. Bacteriol., 1, 646-649.
[Fitzgerald 2000] Fitzgerald, S.N.; Foster, T.J. Molecular analysis of the tagF gene, encoding CDP-glycerol:poly(glycerophosphate) glycerophosphotransferase of Staphylococcus epidermidis ATCC 14990 (2000), J. Bacteriol., 182, 1046-1052.
[Schertzer 2003] Schertzer, J.W.; Brown, E.D. Purified, recombinant TagF protein from Bacillus subtilis 168 catalyzes the polymerization of glycerol phosphate onto a membrane acceptor in vitro (2003), J. Biol. Chem., 278, 18002-18007.
[Schertzer 2005] Schertzer, J.W.; Bhavsar, A.P.; Brown, E.D. Two conserved histidine residues are critical to the function of the TagF-like family of enzymes (2005), J. Biol. Chem., 280, 36683-36690.
[Lovering 2010] Lovering, A.L.; Lin, L.Y.; Sewell, E.W.; Spreter, T.; Brown, E.D.; Strynadka, N.C. Structure of the bacterial teichoic acid polymerase TagF provides insights into membrane association and catalysis (2010), Nat. Struct. Mol. Biol., 17, 582-589.
[Tomita 2013] Tomita, S.; de Waard, P.; Bakx, E.J.; Schols, H.A.; Kleerebezem, M.; Bron, P.A. The structure of an alternative wall teichoic acid produced by a Lactobacillus plantarum WCFS1 mutant contains a 1,5-linked poly(ribitol phosphate) backbone with 2-alpha-D-glucosyl substitutions (2013), Carbohydr. Res., 370, 67-71.